Reactions and enzymes of one metabolic pathway
1. 6-hydroxypicolinate + dioxygen + NADH + H+ = 3,6-dihydroxypicolinate + H2O + NAD+
   enzyme:  (EC 1.14.13)
   note: natural substrates
   ids: MetaCyc RXN-20886
2. picolinate + H2O + oxidized electron carrier = 6-hydroxypicolinate + reduced two electron carrier
   enzyme: no enzyme assigned
   note: natural substrates, generic
   ids: MetaCyc RXN-20887
3. 3,6-dihydroxypicolinate + H+ = 2,5-dihydroxypyridine + CO2
   enzyme:  (EC 4.1.1)
   note: natural substrates
   ids: MetaCyc RXN-20885
4. 2,5-dihydroxypyridine + O2 = N-formylmaleamic acid
   enzyme: 2,5-dihydroxypyridine 5,6-dioxygenase (EC 1.13.11.9)
   note: natural substrates
   ids: KEGG R09125; MetaCyc 1.13.11.9-RXN; SABIO-RK 15162; BRENDA BR37124
5. N-formylmaleamic acid + H2O = maleamate + formate
   enzyme: N-formylmaleamate deformylase (EC 3.5.1.106)
   note: natural substrates
   ids: KEGG R09126; MetaCyc RXN-11318; BRENDA BR49200
6. maleamate + H2O = maleate + NH3
   enzyme: maleamate amidohydrolase (EC 3.5.1.107)
   note: natural substrates
   ids: KEGG R03540; MetaCyc RXN-646; SABIO-RK 3324; BRENDA BR49201
7. Maleate = fumarate
   enzyme: maleate isomerase (EC 5.2.1.1)
   note: natural substrates
   ids: KEGG R01087; MetaCyc MALEATE-ISOMERASE-RXN; SABIO-RK 1349; BRENDA BR208
Gene names in square brackets are Swiss-Prot proteins with that EC number.

Pathway: picolinate degradation (MetaCyc pathway; reactions matched in BKMS-react)